# GTP-binding protein SAR1
KEGG ortholog K07953
Symbol: SAR1
EC: 3.6.5.-

## Pathways
  Protein processing in endoplasmic reticulum (map04141)
  Legionellosis (map05134)

## Diseases
  Chylomicron retention disease (H00927)

## Functional classification
  KEGG Orthology (KO) > Brite Hierarchies > Protein families: genetic information processing > Membrane trafficking
  KEGG Orthology (KO) > Brite Hierarchies > Protein families: signaling and cellular processes > GTP-binding proteins
  Membrane trafficking > Endoplasmic reticulum (ER) - Golgi transport > Forward pathways > Coat protein complex II (COP-II)
  GTP-binding proteins > Small (monomeric) G-proteins > Arf/Sar Family > Sar

## Genes in model organisms
  Homo sapiens (human): SAR1B, SAR1A
  Mus musculus (house mouse): Sar1a, Sar1b
  Drosophila melanogaster (fruit fly): Sar1
  Caenorhabditis elegans (nematode): sar-1
  Saccharomyces cerevisiae (budding yeast): SAR1
  Arabidopsis thaliana (thale cress): AT1G02620, SARA1A, SAR1B, AT3G62560, SAR2
  Rattus norvegicus (rat): Sar1b, Sar1a
  Danio rerio (zebrafish): sar1aa, sar1ab, sar1b
  Schizosaccharomyces pombe (fission yeast): sar1
  Oryza sativa japonica (Japanese rice): 4326797, GBP, 4340541, 4352510

## Cross-references
  COG: COG1100

## References
  Long KR et al. Sar1 assembly regulates membrane constriction and ER export. J Cell Biol 190:115-28 (2010) doi:10.1083/jcb.201004132
